Developmental Cell Lineages of the Integumentary System

Organism: Homo sapiens
Source: Reactome R-HSA-9734779

Parent pathway: Developmental Cell Lineages
Sub-pathways:
- Developmental Lineages of the Mammary Gland
- Differentiation of Keratinocytes in Interfollicular Epidermis in Mammalian Skin

The integumentary system consists of skin, the largest organ of the body that serves as a barrier from the outside world, and its adnexal structures, such as hair, nails, sebaceous, apocrine, and mammary glands (Sundberg et al. "Skin and Adnexa", pp. 511-542).
Epidermis is the outermost skin layer, facing the outside environment, and consists of stratified squamous epithelial cells called keratinocytes (Sundberg et al. "Skin and Adnexa", pp. 511-542).
Mammary glands are modified apocrine (sweat) glands that secrete milk, the primary food source of newborn mammals (Sundberg et al. "Skin and Adnexa", pp. 511-542).

Genes (sub-pathways included) (5): AREG, EGF, FGF10, PRL, TGFA